EC 4.2.3.66: beta-selinene cyclase (BRENDA)
Reaction: (2E,6E)-farnesyl diphosphate = beta-selinene + diphosphate
Class: Lyases > Carbon-oxygen lyases > Acting on phosphates
KEGG pathways: Biosynthesis of secondary metabolites; Sesquiterpenoid and triterpenoid biosynthesis
MetaCyc pathways: selinene biosynthesis

Protein in Citrus x microcarpa: studied in [Belingheri 1992]
Substrates and products in Citrus x microcarpa: (2E,6E)-farnesyl diphosphate -> beta-selinene + diphosphate [Belingheri 1992]
Metals and ions in Citrus x microcarpa: Mg2+ (maximum activity at 10 mM) [Belingheri 1992]; Mn2+ (about 60% of the activity with Mg2+, inhibitory above 0.2 mM) [Belingheri 1992]; presence of divalent metal ion required, Mg2+ is preferred [Belingheri 1992]
Inhibitors (-) in Citrus x microcarpa: Mn2+ (inhibitory above 0.2 mM, stimulation below) [Belingheri 1992]
KM in Citrus x microcarpa: 0.045 mM for (2E,6E)-farnesyl diphosphate (pH 7.6, 28°C) [Belingheri 1992]
Specific activity in Citrus x microcarpa: 5180 µmol/min/mg (pH 7.6, 28°C) [Belingheri 1992]
Source tissue in Citrus x microcarpa: flavedo [Belingheri 1992]; fruit (flavedo of immature fruit) [Belingheri 1992]
Subunits in Citrus x microcarpa: monomer (1 * 67000, SDS-PAGE) [Belingheri 1992]
Molecular weight in Citrus x microcarpa: 67000 Da (gel filtration) [Belingheri 1992]
pI in Citrus x microcarpa: 6 (isoelectric focusing) [Belingheri 1992]
Purification in Citrus x microcarpa: partial [Belingheri 1992]

Protein in Zea mays: studied in [Ding 2017]
Natural substrates and products in Zea mays: (2E,6E)-farnesyl diphosphate -> beta-selinene + diphosphate [Ding 2017]
Expression in Zea mays: up-regulated (enzyme expression is inducible by pathogens like Cochliobolus heterostrophus, Fusarium verticillioides, Rhizopus microsporus and Aspergillus parasiticus) [Ding 2017]
Source tissue in Zea mays: root [Ding 2017]
Names used in Zea mays: beta-selinene synthase [Ding 2017]; selinene synthase [Ding 2017]; TPS21 [Ding 2017]

References:
[Belingheri 1992] Belingheri, L.; Cartayrade, A.; Pauly, G.; Gleizes, M. Partial purification and properties of the sesquiterpene beta-selinene cyclase from Citrofortunella mitis fruits (1992), Plant Sci., 84, 129-136.
[Ding 2017] Ding, Y.; Huffaker, A.; Koellner, T.G.; Weckwerth, P.; Robert, C.A.M.; Spencer, J.L.; Lipka, A.E.; Schmelz, E.A. Selinene volatiles are essential precursors for maize defense promoting fungal pathogen resistance (2017), Plant Physiol., 175, 1455-1468 .